Text mining of the figure suggests these Homo sapiens genes: TSC2, MTOR, ULK1, TIPARP

Caption: Manipulation of autophagy in astrocytes after ischemic stroke. DEX exerts a neuroprotection against OGD-induced astrocytes injury via activation of astrocytes autophagy by regulating the TSC2/mTOR signaling pathway []. Circular RNA 0025984 protects astrocytes from ischemic injury via inhibition of autophagy by targeting the miR-143-3p/TET1/ORP150 pathway []. G1 treatment restores autophagy in astrocytes via activation of G protein-coupled receptor 30 (GRP30) and protected neurons after ischemic stroke []. Ginkgolide K promotes astrocyte proliferation and migration after oxygen-glucose deprivation via inducing protective autophagy through the AMPK/mTOR/ULK1 signaling pathway []. Knockdown of Circular RNA HECTD1 inhibits astrocyte autophagy via MIR142/TIPARP axis, resulting in inhibition of astrocyte activation after cerebral ischemic stroke []. Nec-1, a specific inhibitor of RIP1K, decreased RIP1K–RIP3K complex formation and inhibited autophagy, thereby attenuating astrocytic necrotic cell death in the ischemic cortex [].
Paper: Novel Therapeutic Strategies for Ischemic Stroke: Recent Insights into Autophagy. Xiaocheng Lu, et al. Oxid Med Cell Longev. 2022;2022:3450207. PMC9200548, F3
Pathway figure: Novel Therapeutic Strategies for Ischemic Stroke: Recent Insights into Autophagy
